Tricarboxylic acid cycle in Rickettsia felis (strain ATCC VR-1525 / URRWXCal2) (Rickettsia azadi)

Class: Carbohydrate metabolism

Member: Succinate dehydrogenase cytochrome b556 subunit, gene sdhC (RF_1163), UniProt Q4UKC1
  Cofactors: heme
  Location: Cell inner membrane; Multi-pass membrane protein
  Function: Membrane-anchoring subunit of succinate dehydrogenase (SDH).
Member: Succinate dehydrogenase hydrophobic membrane anchor subunit, gene sdhD (RF_1161), UniProt Q4UKC3
  Cofactors: heme
  Location: Cell inner membrane; Multi-pass membrane protein
  Function: Membrane-anchoring subunit of succinate dehydrogenase (SDH).

Sub-pathway: isocitrate from oxaloacetate
Step 1 of 2: Citrate synthase, gene gltA (RF_1338), UniProt P51040, EC 2.3.3.16
  oxaloacetate + acetyl-CoA + H2O = citrate + CoA + H(+) [RHEA:16845]
Step 2 of 2: Aconitate hydratase A, gene acnA (RF_1264), UniProt Q4UK20, EC 4.2.1.3, 4.2.1.99
  citrate = D-threo-isocitrate [RHEA:10336]
  (2S,3R)-3-hydroxybutane-1,2,3-tricarboxylate = 2-methyl-cis-aconitate + H2O [RHEA:17941]
  Cofactors: [4Fe-4S] cluster
  Evidence for the pathway: by similarity

Sub-pathway: succinate from succinyl-CoA (ligase route)
Step 1 of 1: Succinate--CoA ligase [ADP-forming] subunit beta, gene sucC (RF_0665), UniProt Q4ULQ7, EC 6.2.1.5
  succinyl-CoA + ADP + phosphate => succinate + ATP + CoA [RHEA:17661]
  succinyl-CoA + GDP + phosphate => GTP + succinate + CoA [RHEA:22120]
  Cofactors: Mg(2+)
  Evidence for the pathway: by sequence model
Step 1 of 1: Succinate--CoA ligase [ADP-forming] subunit alpha, gene sucD (RF_0664), UniProt Q4ULQ8, EC 6.2.1.5
  succinyl-CoA + ADP + phosphate => succinate + ATP + CoA [RHEA:17661]
  succinyl-CoA + GDP + phosphate => GTP + succinate + CoA [RHEA:22120]
  Evidence for the pathway: by sequence model

Sub-pathway: fumarate from succinate (bacterial route)
Step 1 of 1: Succinate dehydrogenase flavoprotein subunit, gene sdhA (RF_1159), UniProt Q4UJM1, EC 1.3.5.1
  a quinone + succinate = fumarate + a quinol [RHEA:40523]
  Cofactors: FAD
  Location: Cell inner membrane; Peripheral membrane protein; Cytoplasmic side
  Evidence for the pathway: by similarity
Step 1 of 1: Succinate dehydrogenase iron-sulfur subunit, gene sdhB (RF_0136), UniProt Q4UN71, EC 1.3.5.1
  a quinone + succinate = fumarate + a quinol [RHEA:40523]
  Cofactors: [2Fe-2S] cluster, [3Fe-4S] cluster, [4Fe-4S] cluster

Sub-pathway: (S)-malate from fumarate
Step 1 of 1: Fumarate hydratase class II, gene fumC (RF_0273), UniProt Q4UMT4, EC 4.2.1.2
  (S)-malate = fumarate + H2O [RHEA:12460]
  Location: Cytoplasm
  Function: Involved in the TCA cycle. Catalyzes the stereospecific interconversion of fumarate to L-malate.
  Evidence for the pathway: by sequence model
